A tailoring enzyme of natural product biosynthesis.

Organism: Streptomyces sp.
Cluster: pseudouridimycin (MIBiG BGC0001476)
Entry pending

Reaction 1: amination
  O=C[C@H]1O[C@@H](c2c[nH]c(=O)[nH]c2=O)[C@H](O)[C@@H]1O => NC[C@H]1O[C@@H](c2c[nH]c(=O)[nH]c2=O)[C@H](O)[C@@H]1O
  reaction SMARTS: [#8:1]\[#6@:2]1-[#6@@:6](\[#8:7])-[#6@:5](/[#6:8]2:[#6:14](=[#8:15]):[nH:13]:[#6:11](=[#8:12]):[nH:10]:[#6:9]:2)-[#8:4]-[#6@@:3]-1/[#6:16]=[#8]>>[#7]-[#6:16]/[#6@@:3]1-[#6@@:2](\[#8:1])-[#6@@:6](\[#8:7])-[#6@:5](/[#6:8]2:[#6:14](=[#8:15]):[nH:13]:[#6:11](=[#8:12]):[nH:10]:[#6:9]:2)-[#8:4]-1
  evidence: Knock-out studies; doi:10.1016/j.chembiol.2018.02.008

References: doi:10.1016/j.chembiol.2018.02.008

The enzyme is PumG, Aminotransferase (MITE MITE0000100; uniprot UPI000D218CF8, genpept AVT42376.1).